Integrated schematic of miRNA-mediated regulatory networks involved in osteochondral regeneration and immune system modulation
Priming-Dependent Modulation of Secretome in Placenta- and Adipose-Derived Mesenchymal Stromal/Stem Cells: Toward Cell-Free Immunoregenerative Therapies for Osteochondral and Degenerative Joint Diseases. Mattia Emanuela Ligotti, et al. Stem Cell Rev Rep. 2026 Apr 20;22(5). PMC13241456, F9

Integrated schematic of miRNA-mediated regulatory networks involved in osteochondral regeneration and immune system modulation. The diagrams summarize the key molecular interactions identified through protein-protein interaction (PPI) and functional association analyses of PDSC-derived exosomal miRNAs (see Figs. 6 and 7). Left panel: miRNAs involved in osteochondral regeneration target key components of the WNT/β-catenin and TGF-β signaling pathways. Right panel: miRNAs associated with immune system regulation modulate transcription factors (STAT3, REL, FOS, JUN), cytokines (IL1α, IL6, IFNγ), and signaling mediators (JAK1), shaping inflammatory responses. Arrows indicate positive regulatory interactions; bars denote inhibitory effects. Oval shapes represent proteins; rectangles represent miRNAs

Automatic matches of the figure's words to Homo sapiens gene names (unchecked): CTNNB1, SMAD7, AKT1, FZD6, FZD3, FZD5, FOS, JUN, REL, JAK1, STAT3
